Organism: Clostridium acetobutylicum ATCC 824
Source: RegPrecise 3
Regulator type: RNA regulatory element
Size: 1 genes in 1 operons
Method: comparative genomics reconstruction; positions are relative to the first gene's start codon

Regulated operons:
Operon folT
  Element: GCAGAGTAGATATTG... at -222 (score 75.1)
  folT (CAC2418): Substrate-specific component FolT of folate ECF transporter

Regulon: THF regulon
Biological process: Folate metabolism
Effector: Tetrahydrofolate
Regulator family: RF01831
Regulog: THF - Clostridiaceae
